Pathway figure: O-GlcNAc and cancer metabolism
Paper: O-GlcNAcylation and Metabolic Reprograming in Cancer. Paweł Jóźwiak, et al. Front Endocrinol (Lausanne). 2014;5:145. PMC4158873, Figure 2
Possible Homo sapiens genes, matched automatically to the figure's text: PDK1, MTOR, OGT, GAPDH, PGK1, ENO1, LDHA, SCO2, GLS, FAS

Caption: O-GlcNAc and cancer metabolism. O-GlcNAcylation level of proteins is dependent on concentration of UDP-N-acetylglucosamine (UDP-GlcNAc), which is a donor substrate for O-GlcNAc transferase (OGT). UDP-GlcNAc is derived from glucose through hexosamine biosynthetic pathway. In this pathway, fructose-6-phospate (F6P) is converted to glucosamine-6-phosphate by the glutamine:fructose-6-phosphate amidotransferase (GFAT) and after the subset of reactions UDP-GlcNAc is generated. OGT modifies and regulates several glycolytic enzymes, transcription factors as well as components of PI3K/Akt/mTOR pathway. Akt, c-Myc, ChREBP, NF-kB, and HIF-1α reprogram cellular metabolism by direct or indirect regulation of expression of glucose transporters (GLUT1, GLUT3, GLUT4), glycolytic enzymes (HK, PFK, GAPDH, PGK1, ENO1, PKM2, L-PK, LDHA), pyruvate dehydrogenase kinase (PDK), glutaminase (GLS), cytochrome c oxidase 2 (SCO2), fatty acid synthase (FAS), ATP citrate lyase (ACL).
